# ATF3
Organism: Homo sapiens

Complexes listed under this subunit:
1. bZIP transcription factor complex, ATF3-MAFF: ATF3, MAFF [ComplexPortal; PMID 32922364, 14755292, 23661758, 28186491]
2. bZIP transcription factor complex, ATF3-BATF: ATF3, BATF [ComplexPortal; PMID 32922364, 14755292, 23661758, 28186491]
3. bZIP transcription factor complex, ATF3-MAFG: MAFG, ATF3 [ComplexPortal; PMID 32922364, 14755292, 23661758, 28186491]
4. bZIP transcription factor complex, ATF3-CEBPE: ATF3, CEBPE [ComplexPortal; PMID 32922364, 14755292, 23661758, 28186491]
5. bZIP transcription factor complex, ATF3-CEBPG: CEBPB, ATF3 [ComplexPortal; PMID 32922364, 14755292, 23661758, 28186491]
6. bZIP transcription factor complex, ATF3-FOSL2: FOSL2, ATF3 [ComplexPortal; PMID 32922364, 14755292, 23661758, 28186491]
7. bZIP transcription factor complex, ATF3-FOSL1: FOSL1, ATF3 [ComplexPortal; PMID 32922364, 14755292, 23661758, 28186491]
8. bZIP transcription factor complex, ATF3-ATF3: ATF3 x2 [ComplexPortal; PMID 23661758, 7515060, 14755292, 28186491, 32922364]
9. bZIP transcription factor complex, ATF3-DDIT3: ATF3, DDIT3 [ComplexPortal; PMID 23661758, 32922364, 14755292, 28186491, 8622660]